Possible Homo sapiens genes, matched automatically to the figure's text: TLR4, IRAK1, TRAF6, MYD88, IRAK2, TRADD, RIPK1, TRAF2

Caption: Illustrates the NF-κB signaling pathway, highlighting the role of pro-inflammatory stimuli such as LPS, IL-1, IL-36, TNF-α, and PAMPs, which activate receptors (TLR4, IL-1R, TNFR) to initiate intracellular signaling cascades. Activation of adaptor proteins (MyD88, TRAF6, IRAK1/2) leads to phosphorylation and degradation of IκB, freeing the NF-κB complex (p50/p65) to translocate into the nucleus and activate immune response genes. Curcumin acts as an inhibitor at multiple points, preventing IκB degradation and blocking NF-κB nuclear translocation, thereby reducing inflammation and modulating immune responses. Created with BioRender.com
Paper: New Insights in Natural Bioactive Compounds for Periodontal Disease: Advanced Molecular Mechanisms and Therapeutic Potential. Nada Tawfig Hashim, et al. Molecules. 2025 Feb;30(4). PMC11858609, F3
Pathway figure: Illustrates the NFKB signaling pathway, highlighting the role of pro-inflammatory stimuli such as LPS, IL-1, IL-36, TNFA, and PAMPs, which activate receptors (TLR4, IL-1R, TNFR) to initiate intracellular signaling cascades
